RKM3 (SGD:S000000234)
GO-CAM causal activity model. Organism: Saccharomyces cerevisiae S288C.

Annotated activities:
- RKM3 acts in peptidyl-lysine monomethylation (input RPL42B) [mutant phenotype: PMID 24517342]
- RKM3 acts in peptidyl-lysine monomethylation (input RPL42A) [mutant phenotype: PMID 18957409]
- RKM3 has protein-lysine N-methyltransferase activity; input RPL42B [genetic interaction: PMID 18957409]
- RKM3 has protein-lysine N-methyltransferase activity; input RPL42A [mutant phenotype: PMID 18957409]
Other statements:
- RKM3 (located in cytosol) [direct assay: PMID 22932476]
- RKM3 (located in nucleus) [direct assay: PMID 22932476]